Interleukin-17 Genes Polymorphisms are Significantly Associated with Cutaneous T-cell Lymphoma Susceptibility
Interleukin-17 Genes Polymorphisms are Significantly Associated with Cutaneous T-cell Lymphoma Susceptibility. Karol KOŁKOWSKI, et al. Acta Derm Venereol. 2022;102:2416. PMC9677279, F1

Possible pathogenic role of interleukin-17 (IL-17) in cutaneous T-cell lymphoma (CTCL). (a) An early stage of a CTCL is shown in the first panel. There is a domination of T helper 1 (Th1) microenvironment with the contribution of IL-17, which plays role in promoting cytotoxic answer against extracellular pathogens (bacteria and fungi). Staphylococcal enterotoxins (superantigens) promote immunological dysregulation by causing benign lymphocytes to stimulate malignant clones. IL-17 has also been shown to promote the oncogenic pathway by stimulation janus kinase 3 (JAK3), which activates signal transducer and activator 3 (STAT3). (b) A late stage of CTCL is presented in the second panel. A clear domination of T helper 2 (Th2) microenvironment has been shown. The secretion of IL-17 may be reduced in that stage leading to local immunosuppression. Also, the antimicrobial peptides (AMPs) have been shown to be reduced and dysfunctional in CTCL. In case of microbiota colonization of the skin, dysfunction of AMPs is one of the crucial elements of impaired skin function. Angiogenesis is signed with a question mark on this figure, because of a possibility, that IL-17 may promote formation of new vessels thorough all stages of the disease. The resistance to anti-VEGF drugs in other lymphomas, lung and colorectal cancer has been previously shown to be promoted by Th-17 subset of cells.
